# Enocitabine (JAN/INN)
KEGG drug D01633
Also called: Sunrabin (TN)

Properties:
  Formula: C31H55N3O6
  Exact mass: 565.4091
  Mol weight: 565.78

Efficacy:
  Antineoplastic, Antimetabolite

Diseases:
  Acute leukemia

Targets:
  DNA polymerase

Class:
  Antineoplastic
  DG02018  Antimetabolite
  DG01958  Nucleic acid derivative, antineoplastic
  DG01439  Arabinofuranosyl type antineoplastic

Classification:
  Therapeutic category of drugs in Japan > 4  Agents affecting cellular function > 42  Antineoplastics > 422  Antimetabolites > 4224  Cytosines
  Drug groups > Antineoplastic > DG02018  Antimetabolite > DG01958  Nucleic acid derivative, antineoplastic > DG01439  Arabinofuranosyl type antineoplastic
  Drug classes > Antineoplastic > DG02018  Antimetabolite
  Prodrugs [br08324.html]

Comment:
  Active form of prodrug: Cytarabine
  Therapeutic category: 4224
  Product: D01633<JP>

Cross-references:
  CAS: 55726-47-1
  PubChem: 7848696
  LigandBox: D01633
  NIKKAJI: J32.363B
